Curated chemical-gene interactions, Comparative Toxicogenomics Database
Organism: Rattus norvegicus

The compound results in decreased expression of mRNA:
- Acly, Acox2, Adarb1, Adra2a, Aldoart2, Anxa13, Aqp9, Aspg, Atrx, Bbox1, Ccl9, Ccn2, Chmp4bl1, Ctnnb1, Cyp17a1, Ddah1, Emp1, Fam117b, Fasn, Fmo3, Fnip2, Gckr, Ghrl, Glyat, Gria3, Gys2, Hif1a, Kcnk5, Kng2, Lrp2, Lrrc47, Mfsd2a, Mlc1, Mmp14, Mtarc1, Onecut1, Pfkfb1, Phyh, Prss8, Psip1, Serpina5, Sin3a, Sinhcaf, Slc25a47, Slc2a5, Slc37a4, Thrsp, Tmem19, Tmem255b, Ubp1, Ugt2a1, Unc5cl, Xylb, Zap70, Zfp354a (PMID 21724226)

The compound results in increased expression of mRNA:
- Apbb2, Ceacam4, Ereg, Pou3f1, Scn4b (PMID 24046277)
- Aldh3a1, Cyp1b1, Nqo1, Tiparp (PMID 21724226)
- Cyp1a1, Cyp1a2 (PMID 20705892)
- Ahrr (PMID 29738842)
- Ugt2b (PMID 16984957)

The compound results in increased activity of protein:
- Cyp1a1, Cyp1a2 (PMID 17160103)
- Ahr (PMID 25654323)

The compound results in decreased expression of protein alternative form:
- Cck (PMID 10919282)

The compound results in increased expression of protein:
- Cyp1a1 (PMID 25654323)

Interactions in context:
- the compound binds to and results in increased activity of AHR protein (PMID 12850102, 15598615)
- [3,4,5,3',4'-pentachlorobiphenyl co-treated with Tetrachlorodibenzodioxin co-treated with the compound] results in decreased expression of CCK protein alternative form (PMID 10919282)
- [Tetrachlorodibenzodioxin co-treated with the compound co-treated with 3,4,5,3',4'-pentachlorobiphenyl] results in increased activity of CYP1A1 protein (PMID 17342195)
- [Tetrachlorodibenzodioxin co-treated with the compound co-treated with 3,4,5,3',4'-pentachlorobiphenyl] results in increased activity of CYP1A2 protein (PMID 17342195)

Effects on cell and tissue processes:
- the compound results in increased membrane lipid catabolic process, in Brain (PMID 10771135)
- the compound results in increased membrane lipid catabolic process, in Liver (PMID 10771135)
- the compound results in increased response to oxidative stress, in Brain (PMID 10771135)
- the compound results in increased response to oxidative stress, in Liver (PMID 10771135)

Compound: 2,3,4,7,8-pentachlorodibenzofuran (MeSH C038890)
